POLK (Homo sapiens): relations recorded in Comparative Toxicogenomics Database
This database curates links between chemicals and genes. Its gene-to-gene pairs are inferred by rule, often only because both genes are linked to the same chemical, so the cited papers may not show a direct effect.

POLK changes the state of TK1 [PMID 28077981].
POLK is affected by 2'-deoxyadenosine [PMID 26098310]; 3-methylcholanthrene [PMID 26651356]; 4,4'-sulfonyldiphenol [PMID 31601247]; CH-223191 [PMID 26651356]; Gold [PMID 25523186]; N(alpha)-methyl-L-tryptophan [PMID 31054353]; PhIP [PMID 19628463]; Resveratrol [PMID 23557933]; aflatoxin B1 [PMID 27153756]; benzene [PMID 16188086]; benzo[a]pyrene diol epoxide I [PMID 22227292]; cisplatin [PMID 27392435]; clorgyline [PMID 19691856]; copper(II) sulfate [PMID 19549813]; cyclosporin A [PMID 25562108]; dCTP [PMID 28823149]; diepoxybutane [PMID 26098310]; doxorubicin [PMID 29803840]; guanine [PMID 26010525]; irinotecan [PMID 18927307]; methyl methanesulfonate [PMID 23649840]; nickel atom [PMID 14575637]; paclitaxel [PMID 15000894]; perfluorooctane-1-sulfonic acid [PMID 27153767]; trichostatin A [PMID 14575637].